TC 1.J: Virion Egress Pyramidal Apertures

Some archaeal viruses use an egress mechanism involving virus-associated pyramids (VAPs) on the host cell surface. At the end of the infection cycle, these structures open outward and create apertures through which mature virions escape from the cell.

1.J.1  The Archaeal Virus-Associated Pyramid (A-VAP) Family